CycA (Cyclin A homologs)
Signalling relations curated in SPIKE. Organism: Homo sapiens.

Family with members: CCNA1, CCNA2
Upstream: UBE2C activates (+) the regulation of CycA by APC/C-CDC20 by ubiquitination, acting on CycA [Townsley 1997, PMID 9122200]
Upstream: CDC20 inhibits (-) CycA by physical interaction, acting on CCNA2. Cdc20 protein causes cyclin A to be degraded regardless of whether the spindle checkpoint is active or not. [Wolthuis 2008, PMID 18471975]
Upstream: APC/C-CDC20 inhibits (-) CycA by ubiquitination [Castro 2005, PMID 15678131]